Curated chemical-gene interactions, Comparative Toxicogenomics Database
Organism: Mus musculus

Interactions in context:
- [delta-hexachlorocyclohexane results in decreased activity of CDIPT protein] which results in decreased abundance of the compound (PMID 2579070)
- [Inositol promotes the reaction [CDIPT protein results in increased metabolism of Cytidine Diphosphate Diglycerides]] which results in increased abundance of the compound (PMID 2579070)

Compound: Cytidine Monophosphate (MeSH D003568)
